Acetylcysteine
KEGG drug group DG01069

Members:
  D00221  Acetylcysteine (JP18/USP/INN)  <JP/US>
  D07554  Acetylcysteine sodium salt

Comment:
  ATC code: R05CB01 S01XA08 V03AB23
